2,2-(2-chlorophenyl-4'-chlorophenyl)-1,1-dichloroethene
Gymnogyps californianus, Comparative Toxicogenomics Database, MeSH C054919

2,2-(2-chlorophenyl-4'-chlorophenyl)-1,1-dichloroethene results in increased expression of mRNA:
- ESR1, ESR2 (PMID 26372180)

Interactions in context:
- ESR1 protein alternative form affects the susceptibility to 2,2-(2-chlorophenyl-4'-chlorophenyl)-1,1-dichloroethene (PMID 31926130)
- ESR2 protein alternative form affects the susceptibility to 2,2-(2-chlorophenyl-4'-chlorophenyl)-1,1-dichloroethene (PMID 31926130)
